Cd2ap mouse PMID:29729186
GO-CAM causal activity model. Organism: Mus musculus.
Gene products: Cd2ap

Activities:
1. activity of Cd2ap [direct assay: PMID 29729186]
   occurs in: liver [PMID 29729186]
   is causally upstream of or within adipose tissue development [direct assay: PMID 29729186]

2. activity of Cd2ap [direct assay: PMID 29729186]
   is causally upstream of or within liver development [direct assay: PMID 29729186]

3. activity of Cd2ap [direct assay: PMID 29729186]
   is causally upstream of or within response to virus [direct assay: PMID 29729186]

4. activity of Cd2ap [direct assay: PMID 29729186]
   is causally upstream of or within lipid metabolic process [direct assay: PMID 29729186]